FAM174A (Homo sapiens): relations recorded in Comparative Toxicogenomics Database

FAM174A is affected by (-)-demecolcine [PMID 23649840]; N(alpha)-methyl-L-tryptophan [PMID 31054353]; Vincristine [PMID 23649840]; aflatoxin B1 [PMID 27153756]; antimycin A [PMID 33512557]; atrazine [PMID 22378314]; bilirubin IXalpha [PMID 20196124]; bisphenol A [PMID 31601247]; butan-1-ol [PMID 29432896]; cisplatin [PMID 27392435]; cyclosporin A [PMID 25562108]; deguelin [PMID 33512557]; ethyl methanesulfonate [PMID 23649840]; formaldehyde [PMID 23649840]; lead(0) [PMID 28903495, 31636367]; leflunomide [PMID 28988120]; methyl methanesulfonate [PMID 23649840]; methylmercury chloride [PMID 23179753, 27188386]; ozone [PMID 35430440]; picoxystrobin [PMID 33512557]; quercetin [PMID 21632981]; rotenone [PMID 33512557]; sodium arsenite [PMID 36586010]; tebufenpyrad [PMID 33512557]; valproic acid [PMID 29154799].